Curated chemical-gene interactions, Comparative Toxicogenomics Database
Organism: Homo sapiens

Interactions in context:
- 17 alpha-Hydroxyprogesterone Caproate inhibits the reaction [[the compound co-treated with Norgestrel] binds to and results in increased activity of AR protein] (PMID 33049310)
- 17-alpha-Hydroxyprogesterone inhibits the reaction [[the compound co-treated with Norgestrel] binds to and results in increased activity of AR protein] (PMID 33049310)
- 1-hydroxypyrene inhibits the reaction [[the compound co-treated with Norgestrel] binds to and results in increased activity of AR protein] (PMID 33049310)
- 2,2',4,4'-tetrahydroxybenzophenone inhibits the reaction [[the compound co-treated with Norgestrel] binds to and results in increased activity of AR protein] (PMID 33049310)
- 2,2-bis(4-hydroxyphenyl)-1,1,1-trichloroethane inhibits the reaction [[the compound co-treated with Norgestrel] binds to and results in increased activity of AR protein] (PMID 33049310)
- 2,2'-bisphenol F inhibits the reaction [[the compound co-treated with Norgestrel] binds to and results in increased activity of AR protein] (PMID 33049310)
- 2,2'-dihydroxy-6,6'-dinaphthyldisulfide inhibits the reaction [[the compound co-treated with Norgestrel] binds to and results in increased activity of AR protein] (PMID 33049310)
- 2,4,6-triiodophenol inhibits the reaction [[the compound co-treated with Norgestrel] binds to and results in increased activity of AR protein] (PMID 33049310)
- 2,5-di-tert-butylhydroquinone inhibits the reaction [[the compound co-treated with Norgestrel] binds to and results in increased activity of AR protein] (PMID 33049310)
- 2-chloro-4-phenylphenol inhibits the reaction [[the compound co-treated with Norgestrel] binds to and results in increased activity of AR protein] (PMID 33049310)
- 2-tert-butylhydroquinone inhibits the reaction [[the compound co-treated with Norgestrel] binds to and results in increased activity of AR protein] (PMID 33049310)
- 2-tolidine inhibits the reaction [[the compound co-treated with Norgestrel] binds to and results in increased activity of AR protein] (PMID 33049310)
- 3-iodo-2-propynylbutylcarbamate inhibits the reaction [[the compound co-treated with Norgestrel] binds to and results in increased activity of AR protein] (PMID 33049310)
- 3-phenoxybenzylalcohol inhibits the reaction [[the compound co-treated with Norgestrel] binds to and results in increased activity of AR protein] (PMID 33049310)
- 4,4'-dichlorodiphenyl sulfone inhibits the reaction [[the compound co-treated with Norgestrel] binds to and results in increased activity of AR protein] (PMID 33049310)
- 4-cumylphenol inhibits the reaction [[the compound co-treated with Norgestrel] binds to and results in increased activity of AR protein] (PMID 33049310)
- 4-phenylphenol inhibits the reaction [[the compound co-treated with Norgestrel] binds to and results in increased activity of AR protein] (PMID 33049310)
- 4-tert-octylphenol inhibits the reaction [[the compound co-treated with Norgestrel] binds to and results in increased activity of AR protein] (PMID 33049310)
- the compound binds to and results in increased activity of AR protein (PMID 33049310)
- [the compound co-treated with Norgestrel] binds to and results in increased activity of AR protein (PMID 33049310)
- 7-dimethylamino-4-methylcoumarin inhibits the reaction [[the compound co-treated with Norgestrel] binds to and results in increased activity of AR protein] (PMID 33049310)
- 9,10-Dimethyl-1,2-benzanthracene inhibits the reaction [[the compound co-treated with Norgestrel] binds to and results in increased activity of AR protein] (PMID 33049310)
- 9-phenanthrol inhibits the reaction [[the compound co-treated with Norgestrel] binds to and results in increased activity of AR protein] (PMID 33049310)
- acetochlor inhibits the reaction [[the compound co-treated with Norgestrel] binds to and results in increased activity of AR protein] (PMID 33049310)
- acetyl methyl tetramethyl tetralin inhibits the reaction [[the compound co-treated with Norgestrel] binds to and results in increased activity of AR protein] (PMID 33049310)
- afimoxifene inhibits the reaction [[the compound co-treated with Norgestrel] binds to and results in increased activity of AR protein] (PMID 33049310)
- alpha-isomethylionone inhibits the reaction [[the compound co-treated with Norgestrel] binds to and results in increased activity of AR protein] (PMID 33049310)
- Apigenin inhibits the reaction [[the compound co-treated with Norgestrel] binds to and results in increased activity of AR protein] (PMID 33049310)
- atraric acid inhibits the reaction [[the compound co-treated with Norgestrel] binds to and results in increased activity of AR protein] (PMID 33049310)
- Azinphosmethyl inhibits the reaction [[the compound co-treated with Norgestrel] binds to and results in increased activity of AR protein] (PMID 33049310)
- bicalutamide inhibits the reaction [[the compound co-treated with Norgestrel] binds to and results in increased activity of AR protein] (PMID 33049310)
- bisphenol AF inhibits the reaction [[the compound co-treated with Norgestrel] binds to and results in increased activity of AR protein] (PMID 33049310)
- bisphenol A inhibits the reaction [[the compound co-treated with Norgestrel] binds to and results in increased activity of AR protein] (PMID 33049310)
- bromadiolone inhibits the reaction [[the compound co-treated with Norgestrel] binds to and results in increased activity of AR protein] (PMID 33049310)
- bromuconazole inhibits the reaction [[the compound co-treated with Norgestrel] binds to and results in increased activity of AR protein] (PMID 33049310)
- butylbenzyl phthalate inhibits the reaction [[the compound co-treated with Norgestrel] binds to and results in increased activity of AR protein] (PMID 33049310)
- butylphen inhibits the reaction [[the compound co-treated with Norgestrel] binds to and results in increased activity of AR protein] (PMID 33049310)
- Chlordecone inhibits the reaction [[the compound co-treated with Norgestrel] binds to and results in increased activity of AR protein] (PMID 33049310)
- chlorobenzilate inhibits the reaction [[the compound co-treated with Norgestrel] binds to and results in increased activity of AR protein] (PMID 33049310)
- chloroxylenol inhibits the reaction [[the compound co-treated with Norgestrel] binds to and results in increased activity of AR protein] (PMID 33049310)
- Clomiphene inhibits the reaction [[the compound co-treated with Norgestrel] binds to and results in increased activity of AR protein] (PMID 33049310)
- clorophene inhibits the reaction [[the compound co-treated with Norgestrel] binds to and results in increased activity of AR protein] (PMID 33049310)
- Coumaphos inhibits the reaction [[the compound co-treated with Norgestrel] binds to and results in increased activity of AR protein] (PMID 33049310)
- Cyproterone Acetate inhibits the reaction [[the compound co-treated with Norgestrel] binds to and results in increased activity of AR protein] (PMID 33049310)
- d,d-T80-prallethrin inhibits the reaction [[the compound co-treated with Norgestrel] binds to and results in increased activity of AR protein] (PMID 33049310)
- DDT inhibits the reaction [[the compound co-treated with Norgestrel] binds to and results in increased activity of AR protein] (PMID 33049310)
- Dehydroepiandrosterone inhibits the reaction [[the compound co-treated with Norgestrel] binds to and results in increased activity of AR protein] (PMID 33049310)
- devrinol inhibits the reaction [[the compound co-treated with Norgestrel] binds to and results in increased activity of AR protein] (PMID 33049310)
- diallyl phthalate inhibits the reaction [[the compound co-treated with Norgestrel] binds to and results in increased activity of AR protein] (PMID 33049310)
- Dibutyl Phthalate inhibits the reaction [[the compound co-treated with Norgestrel] binds to and results in increased activity of AR protein] (PMID 33049310)
- Dichlorodiphenyldichloroethane inhibits the reaction [[the compound co-treated with Norgestrel] binds to and results in increased activity of AR protein] (PMID 33049310)
- Dichlorodiphenyl Dichloroethylene inhibits the reaction [[the compound co-treated with Norgestrel] binds to and results in increased activity of AR protein] (PMID 33049310)
- dicloran inhibits the reaction [[the compound co-treated with Norgestrel] binds to and results in increased activity of AR protein] (PMID 33049310)
- dimethomorph inhibits the reaction [[the compound co-treated with Norgestrel] binds to and results in increased activity of AR protein] (PMID 33049310)
- diniconazole inhibits the reaction [[the compound co-treated with Norgestrel] binds to and results in increased activity of AR protein] (PMID 33049310)
- di-n-pentyl phthalate inhibits the reaction [[the compound co-treated with Norgestrel] binds to and results in increased activity of AR protein] (PMID 33049310)
- Disulfiram inhibits the reaction [[the compound co-treated with Norgestrel] binds to and results in increased activity of AR protein] (PMID 33049310)
- dithiopyr inhibits the reaction [[the compound co-treated with Norgestrel] binds to and results in increased activity of AR protein] (PMID 33049310)
- Diuron inhibits the reaction [[the compound co-treated with Norgestrel] binds to and results in increased activity of AR protein] (PMID 33049310)
- Endosulfan inhibits the reaction [[the compound co-treated with Norgestrel] binds to and results in increased activity of AR protein] (PMID 33049310)
- enilconazole inhibits the reaction [[the compound co-treated with Norgestrel] binds to and results in increased activity of AR protein] (PMID 33049310)
- Equilin inhibits the reaction [[the compound co-treated with Norgestrel] binds to and results in increased activity of AR protein] (PMID 33049310)
- Estrone inhibits the reaction [[the compound co-treated with Norgestrel] binds to and results in increased activity of AR protein] (PMID 33049310)
- ethafluralin inhibits the reaction [[the compound co-treated with Norgestrel] binds to and results in increased activity of AR protein] (PMID 33049310)
- Ethinyl Estradiol inhibits the reaction [[the compound co-treated with Norgestrel] binds to and results in increased activity of AR protein] (PMID 33049310)
- fenamiphos inhibits the reaction [[the compound co-treated with Norgestrel] binds to and results in increased activity of AR protein] (PMID 33049310)
- fenarimol inhibits the reaction [[the compound co-treated with Norgestrel] binds to and results in increased activity of AR protein] (PMID 33049310)
- Fenitrothion inhibits the reaction [[the compound co-treated with Norgestrel] binds to and results in increased activity of AR protein] (PMID 33049310)
- Fenthion inhibits the reaction [[the compound co-treated with Norgestrel] binds to and results in increased activity of AR protein] (PMID 33049310)
- Finasteride inhibits the reaction [[the compound co-treated with Norgestrel] binds to and results in increased activity of AR protein] (PMID 33049310)
- fludioxonil inhibits the reaction [[the compound co-treated with Norgestrel] binds to and results in increased activity of AR protein] (PMID 33049310)
- flumetralin inhibits the reaction [[the compound co-treated with Norgestrel] binds to and results in increased activity of AR protein] (PMID 33049310)
- fluoranthene inhibits the reaction [[the compound co-treated with Norgestrel] binds to and results in increased activity of AR protein] (PMID 33049310)
- Flutamide inhibits the reaction [[the compound co-treated with Norgestrel] binds to and results in increased activity of AR protein] (PMID 33049310)
- Genistein inhibits the reaction [[the compound co-treated with Norgestrel] binds to and results in increased activity of AR protein] (PMID 33049310)
- Hexestrol inhibits the reaction [[the compound co-treated with Norgestrel] binds to and results in increased activity of AR protein] (PMID 33049310)
- hydroxyflutamide inhibits the reaction [[the compound co-treated with Norgestrel] binds to and results in increased activity of AR protein] (PMID 33049310)
- iprodione inhibits the reaction [[the compound co-treated with Norgestrel] binds to and results in increased activity of AR protein] (PMID 33049310)
- Linuron inhibits the reaction [[the compound co-treated with Norgestrel] binds to and results in increased activity of AR protein] (PMID 33049310)
- Melengestrol Acetate inhibits the reaction [[the compound co-treated with Norgestrel] binds to and results in increased activity of AR protein] (PMID 33049310)
- Mestranol inhibits the reaction [[the compound co-treated with Norgestrel] binds to and results in increased activity of AR protein] (PMID 33049310)
- metconazole inhibits the reaction [[the compound co-treated with Norgestrel] binds to and results in increased activity of AR protein] (PMID 33049310)
- Methoxychlor inhibits the reaction [[the compound co-treated with Norgestrel] binds to and results in increased activity of AR protein] (PMID 33049310)
- Methyl Parathion inhibits the reaction [[the compound co-treated with Norgestrel] binds to and results in increased activity of AR protein] (PMID 33049310)
- metolachlor inhibits the reaction [[the compound co-treated with Norgestrel] binds to and results in increased activity of AR protein] (PMID 33049310)
- Mitotane inhibits the reaction [[the compound co-treated with Norgestrel] binds to and results in increased activity of AR protein] (PMID 33049310)
- N-(2-ethylhexyl)-5-norbornene-2,3-dicarboxamide inhibits the reaction [[the compound co-treated with Norgestrel] binds to and results in increased activity of AR protein] (PMID 33049310)
- nilutamide inhibits the reaction [[the compound co-treated with Norgestrel] binds to and results in increased activity of AR protein] (PMID 33049310)
- nitrofen inhibits the reaction [[the compound co-treated with Norgestrel] binds to and results in increased activity of AR protein] (PMID 33049310)
- nonylphenol inhibits the reaction [[the compound co-treated with Norgestrel] binds to and results in increased activity of AR protein] (PMID 33049310)
- o,p'-DDT inhibits the reaction [[the compound co-treated with Norgestrel] binds to and results in increased activity of AR protein] (PMID 33049310)
- oryzalin inhibits the reaction [[the compound co-treated with Norgestrel] binds to and results in increased activity of AR protein] (PMID 33049310)
- oxybenzone inhibits the reaction [[the compound co-treated with Norgestrel] binds to and results in increased activity of AR protein] (PMID 33049310)
- pendimethalin inhibits the reaction [[the compound co-treated with Norgestrel] binds to and results in increased activity of AR protein] (PMID 33049310)
- phenanthrene inhibits the reaction [[the compound co-treated with Norgestrel] binds to and results in increased activity of AR protein] (PMID 33049310)
- phenothiazine inhibits the reaction [[the compound co-treated with Norgestrel] binds to and results in increased activity of AR protein] (PMID 33049310)
- phosalone inhibits the reaction [[the compound co-treated with Norgestrel] binds to and results in increased activity of AR protein] (PMID 33049310)
- phoxim inhibits the reaction [[the compound co-treated with Norgestrel] binds to and results in increased activity of AR protein] (PMID 33049310)
- prochloraz inhibits the reaction [[the compound co-treated with Norgestrel] binds to and results in increased activity of AR protein] (PMID 33049310)
- procymidone inhibits the reaction [[the compound co-treated with Norgestrel] binds to and results in increased activity of AR protein] (PMID 33049310)
- pronamide inhibits the reaction [[the compound co-treated with Norgestrel] binds to and results in increased activity of AR protein] (PMID 33049310)
- Propanil inhibits the reaction [[the compound co-treated with Norgestrel] binds to and results in increased activity of AR protein] (PMID 33049310)
- propiconazole inhibits the reaction [[the compound co-treated with Norgestrel] binds to and results in increased activity of AR protein] (PMID 33049310)
- propylparaben inhibits the reaction [[the compound co-treated with Norgestrel] binds to and results in increased activity of AR protein] (PMID 33049310)
- p-tert-amylphenol inhibits the reaction [[the compound co-treated with Norgestrel] binds to and results in increased activity of AR protein] (PMID 33049310)
- pyrene inhibits the reaction [[the compound co-treated with Norgestrel] binds to and results in increased activity of AR protein] (PMID 33049310)
- S-methyl benzo(1,2,3)thiadiazole-7-carbothioate inhibits the reaction [[the compound co-treated with Norgestrel] binds to and results in increased activity of AR protein] (PMID 33049310)
- Spironolactone inhibits the reaction [[the compound co-treated with Norgestrel] binds to and results in increased activity of AR protein] (PMID 33049310)
- tebuconazole inhibits the reaction [[the compound co-treated with Norgestrel] binds to and results in increased activity of AR protein] (PMID 33049310)
- Testosterone Propionate inhibits the reaction [[the compound co-treated with Norgestrel] binds to and results in increased activity of AR protein] (PMID 33049310)
- tetrabromobisphenol A inhibits the reaction [[the compound co-treated with Norgestrel] binds to and results in increased activity of AR protein] (PMID 33049310)
- tetrachlorodian inhibits the reaction [[the compound co-treated with Norgestrel] binds to and results in increased activity of AR protein] (PMID 33049310)
- Tetrachlorvinphos inhibits the reaction [[the compound co-treated with Norgestrel] binds to and results in increased activity of AR protein] (PMID 33049310)
- tri-(2-ethylhexyl)trimellitate inhibits the reaction [[the compound co-treated with Norgestrel] binds to and results in increased activity of AR protein] (PMID 33049310)
- tributyltin inhibits the reaction [[the compound co-treated with Norgestrel] binds to and results in increased activity of AR protein] (PMID 33049310)
- Triclosan inhibits the reaction [[the compound co-treated with Norgestrel] binds to and results in increased activity of AR protein] (PMID 33049310)
- triflumizol inhibits the reaction [[the compound co-treated with Norgestrel] binds to and results in increased activity of AR protein] (PMID 33049310)
- Trifluralin inhibits the reaction [[the compound co-treated with Norgestrel] binds to and results in increased activity of AR protein] (PMID 33049310)
- Triiodothyronine inhibits the reaction [[the compound co-treated with Norgestrel] binds to and results in increased activity of AR protein] (PMID 33049310)
- triphenyl phosphate inhibits the reaction [[the compound co-treated with Norgestrel] binds to and results in increased activity of AR protein] (PMID 33049310)
- triphenyltin chloride inhibits the reaction [[the compound co-treated with Norgestrel] binds to and results in increased activity of AR protein] (PMID 33049310)
- tris(1,3-dichloro-2-propyl)phosphate inhibits the reaction [[the compound co-treated with Norgestrel] binds to and results in increased activity of AR protein] (PMID 33049310)
- triticonazole inhibits the reaction [[the compound co-treated with Norgestrel] binds to and results in increased activity of AR protein] (PMID 33049310)
- Troglitazone inhibits the reaction [[the compound co-treated with Norgestrel] binds to and results in increased activity of AR protein] (PMID 33049310)
- vinclozolin inhibits the reaction [[the compound co-treated with Norgestrel] binds to and results in increased activity of AR protein] (PMID 33049310)

Compound: 6-fluorotestosterone (MeSH C017321)
